Pathway: UDP-N-acetyl-alpha-D-glucosamine biosynthesis
Organism: Burkholderia mallei (strain SAVP1)

Class: Nucleotide-sugar biosynthesis

Sub-pathway: N-acetyl-alpha-D-glucosamine 1-phosphate from alpha-D-glucosamine 6-phosphate (route II)
Step 2 of 2: Bifunctional protein GlmU, gene glmU (BMASAVP1_A3051), UniProt A1V7Z3, EC 2.7.7.23, 2.3.1.157
  alpha-D-glucosamine 1-phosphate + acetyl-CoA = N-acetyl-alpha-D-glucosamine 1-phosphate + CoA + H(+) [RHEA:13725]
  N-acetyl-alpha-D-glucosamine 1-phosphate + UTP + H(+) = UDP-N-acetyl-alpha-D-glucosamine + diphosphate [RHEA:13509]
  Cofactors: Mg(2+)
  Location: Cytoplasm
  Evidence for the pathway: by sequence model

Sub-pathway: UDP-N-acetyl-alpha-D-glucosamine from N-acetyl-alpha-D-glucosamine 1-phosphate
Step 1 of 1: Bifunctional protein GlmU, gene glmU (BMASAVP1_A3051), UniProt A1V7Z3, EC 2.7.7.23, 2.3.1.157
  alpha-D-glucosamine 1-phosphate + acetyl-CoA = N-acetyl-alpha-D-glucosamine 1-phosphate + CoA + H(+) [RHEA:13725]
  N-acetyl-alpha-D-glucosamine 1-phosphate + UTP + H(+) = UDP-N-acetyl-alpha-D-glucosamine + diphosphate [RHEA:13509]
  Cofactors: Mg(2+)
  Location: Cytoplasm
  Function: Catalyzes the last two sequential reactions in the de novo biosynthetic pathway for UDP-N-acetylglucosamine (UDP-GlcNAc). The C-terminal domain catalyzes the transfer of acetyl group from acetyl coenzyme A to glucosamine-1-phosphate (GlcN-1-P) to produce N-acetylglucosamine-1-phosphate (GlcNAc-1-P), which is converted into UDP-GlcNAc by the transfer of uridine 5-monophosphate (from uridine 5-triphosphate), a reaction catalyzed by the N-terminal domain.
  Evidence for the pathway: by sequence model
